Organism: Homo sapiens (Human)

Member: Cholesterol side-chain cleavage enzyme, mitochondrial, gene CYP11A1, UniProt P05108, EC 1.14.15.6
  6 reduced [adrenodoxin] + cholesterol + 3 O2 + 6 H(+) => 4-methylpentanal + pregnenolone + 6 oxidized [adrenodoxin] + 4 H2O [RHEA:35739] PMID:21636783
  2 reduced [adrenodoxin] + cholesterol + O2 + 2 H(+) => (22R)-hydroxycholesterol + 2 oxidized [adrenodoxin] + H2O [RHEA:34335] PMID:21636783
  (22R)-hydroxycholesterol + 2 reduced [adrenodoxin] + O2 + 2 H(+) => (20R,22R)-20,22-dihydroxycholesterol + 2 oxidized [adrenodoxin] + H2O [RHEA:34339] PMID:21636783
  (20R,22R)-20,22-dihydroxycholesterol + 2 reduced [adrenodoxin] + O2 + 2 H(+) => 4-methylpentanal + pregnenolone + 2 oxidized [adrenodoxin] + 2 H2O [RHEA:34343] PMID:21636783
  Cofactors: heme
  Location: Mitochondrion inner membrane; Peripheral membrane protein
  Evidence for the pathway: experimental (PMID:21636783)
Member: Cytochrome P450 1A2, gene CYP1A2, UniProt P05177, EC 1.14.14.1, 4.2.1.152
  an organic molecule + reduced [NADPH--hemoprotein reductase] + O2 => an alcohol + oxidized [NADPH--hemoprotein reductase] + H2O + H(+) [RHEA:17149] PMID:11555828, PMID:12865317, PMID:9435160
  17beta-estradiol + reduced [NADPH--hemoprotein reductase] + O2 => 2-hydroxy-17beta-estradiol + oxidized [NADPH--hemoprotein reductase] + H2O + H(+) [RHEA:47212] PMID:11555828, PMID:12865317
  17beta-estradiol + reduced [NADPH--hemoprotein reductase] + O2 => 4-hydroxy-17beta-estradiol + oxidized [NADPH--hemoprotein reductase] + H2O + H(+) [RHEA:47280] PMID:11555828, PMID:12865317
  estrone + reduced [NADPH--hemoprotein reductase] + O2 => 2-hydroxyestrone + oxidized [NADPH--hemoprotein reductase] + H2O + H(+) [RHEA:47208] PMID:12865317
  estrone + reduced [NADPH--hemoprotein reductase] + O2 => 4-hydroxyestrone + oxidized [NADPH--hemoprotein reductase] + H2O + H(+) [RHEA:47292] PMID:12865317
  cholesterol + reduced [NADPH--hemoprotein reductase] + O2 => 25-hydroxycholesterol + oxidized [NADPH--hemoprotein reductase] + H2O + H(+) [RHEA:50256] PMID:21576599
  all-trans-retinol + reduced [NADPH--hemoprotein reductase] + O2 => all-trans-retinal + oxidized [NADPH--hemoprotein reductase] + 2 H2O + H(+) [RHEA:42092] PMID:10681376
  all-trans-retinal + reduced [NADPH--hemoprotein reductase] + O2 => all-trans-retinoate + oxidized [NADPH--hemoprotein reductase] + H2O + 2 H(+) [RHEA:42088] PMID:10681376
  (5Z,8Z,11Z,14Z)-eicosatetraenoate + reduced [NADPH--hemoprotein reductase] + O2 => (14R,15S)-epoxy-(5Z,8Z,11Z)-eicosatrienoate + oxidized [NADPH--hemoprotein reductase] + H2O + H(+) [RHEA:49860] PMID:19965576
  (5Z,8Z,11Z,14Z)-eicosatetraenoate + reduced [NADPH--hemoprotein reductase] + O2 => (14S,15R)-epoxy-(5Z,8Z,11Z)-eicosatrienoate + oxidized [NADPH--hemoprotein reductase] + H2O + H(+) [RHEA:49856] PMID:19965576
  (5Z,8Z,11Z,14Z,17Z)-eicosapentaenoate + reduced [NADPH--hemoprotein reductase] + O2 => (17R,18S)-epoxy-(5Z,8Z,11Z,14Z)-eicosatetraenoate + oxidized [NADPH--hemoprotein reductase] + H2O + H(+) [RHEA:39779] PMID:19965576
  (4Z,7Z,10Z,13Z,16Z,19Z)-docosahexaenoate + reduced [NADPH--hemoprotein reductase] + O2 => (19R,20S)-epoxy-(4Z,7Z,10Z,13Z,16Z)-docosapentaenoate + oxidized [NADPH--hemoprotein reductase] + H2O + H(+) [RHEA:52120] PMID:19965576
  (5S)-hydroperoxy-(6E,8Z,11Z,14Z)-eicosatetraenoate => 5-oxo-(6E,8Z,11Z,14Z)-eicosatetraenoate + H2O [RHEA:48632] PMID:21068195
  (12S)-hydroperoxy-(5Z,8Z,10E,14Z)-eicosatetraenoate => 12-oxo-(5Z,8Z,10E,14Z)-eicosatetraenoate + H2O [RHEA:37947] PMID:21068195
  (15S)-hydroperoxy-(5Z,8Z,11Z,13E)-eicosatetraenoate => 15-oxo-(5Z,8Z,11Z,13E)-eicosatetraenoate + H2O [RHEA:48636] PMID:21068195
  (13S)-hydroperoxy-(9Z,11E)-octadecadienoate => 13-oxo-(9Z,11E)-octadecadienoate + H2O [RHEA:48716] PMID:21068195
  (5Z,8Z,11Z,14Z)-eicosatetraenoate + reduced [NADPH--hemoprotein reductase] + O2 => 13-hydroxy-(5Z,8Z,11Z,14Z)-eicosatetraenoate + oxidized [NADPH--hemoprotein reductase] + H2O + H(+) [RHEA:52292] PMID:9435160
  (5Z,8Z,11Z,14Z)-eicosatetraenoate + reduced [NADPH--hemoprotein reductase] + O2 => 19-hydroxy-(5Z,8Z,11Z,14Z)-eicosatetraenoate + oxidized [NADPH--hemoprotein reductase] + H2O + H(+) [RHEA:39759] PMID:9435160
  (9Z,12Z)-octadecadienoate + reduced [NADPH--hemoprotein reductase] + O2 => 11-hydroxy-(9Z,12Z)-octadecadienoate + oxidized [NADPH--hemoprotein reductase] + H2O + H(+) [RHEA:52284] PMID:9435160
  Cofactors: heme
  Location: Endoplasmic reticulum membrane; Peripheral membrane protein. Microsome membrane; Peripheral membrane protein
  Function: A cytochrome P450 monooxygenase involved in the metabolism of various endogenous substrates, including fatty acids, steroid hormones and vitamins (PubMed:10681376, PubMed:11555828, PubMed:12865317, PubMed:19965576, PubMed:9435160). Mechanistically, uses molecular oxygen inserting one oxygen atom into a substrate, and reducing the second into a water molecule, with two electrons provided by NADPH via cytochrome P450 reductase (NADPH--hemoprotein reductase) (PubMed:10681376, PubMed:11555828, PubMed:12865317, PubMed:19965576, PubMed:9435160). Catalyzes the hydroxylation of carbon-hydrogen bonds (PubMed:11555828, PubMed:12865317). Exhibits high catalytic activity for the formation of hydroxyestrogens from estrone (E1) and 17beta-estradiol (E2), namely 2-hydroxy E1 and E2 (PubMed:11555828, PubMed:12865317). Metabolizes cholesterol toward 25-hydroxycholesterol, a physiological regulator of cellular cholesterol homeostasis (PubMed:21576599). May act as a major enzyme for all-trans retinoic acid biosynthesis in the liver. Catalyzes two successive oxidative transformation of all-trans retinol to all-trans retinal and then to the active form all-trans retinoic acid (PubMed:10681376). Primarily catalyzes stereoselective epoxidation of the last double bond of polyunsaturated fatty acids (PUFA), displaying a strong preference for the (R,S) stereoisomer (PubMed:19965576). Catalyzes bisallylic hydroxylation and omega-1 hydroxylation of PUFA (PubMed:9435160). May also participate in eicosanoids metabolism by converting hydroperoxide species into oxo metabolites (lipoxygenase-like reaction, NADPH-independent) (PubMed:21068195). Plays a role in the oxidative metabolism of xenobiotics. Catalyzes the N-hydroxylation of heterocyclic amines and the O-deethylation of phenacetin (PubMed:14725854). Metabolizes caffeine via N3-demethylation (Probable).
  Evidence for the pathway: experimental (PMID:21576599)
Member: Cytochrome P450 2C9, gene CYP2C9, UniProt P11712, EC 1.14.14.1, 1.14.14.53, 1.14.14.51, 1.14.14.52
  an organic molecule + reduced [NADPH--hemoprotein reductase] + O2 => an alcohol + oxidized [NADPH--hemoprotein reductase] + H2O + H(+) [RHEA:17149] PMID:12865317, PMID:21576599, PMID:9435160, PMID:9866708
  (5Z,8Z,11Z,14Z)-eicosatetraenoate + reduced [NADPH--hemoprotein reductase] + O2 => (8R,9S)-epoxy-(5Z,11Z,14Z)-eicosatrienoate + oxidized [NADPH--hemoprotein reductase] + H2O + H(+) [RHEA:49884] PMID:7574697
  (5Z,8Z,11Z,14Z)-eicosatetraenoate + reduced [NADPH--hemoprotein reductase] + O2 => (8S,9R)-epoxy-(5Z,11Z,14Z)-eicosatrienoate + oxidized [NADPH--hemoprotein reductase] + H2O + H(+) [RHEA:49928] PMID:7574697
  (5Z,8Z,11Z,14Z)-eicosatetraenoate + reduced [NADPH--hemoprotein reductase] + O2 => (11R,12S)-epoxy-(5Z,8Z,14Z)-eicosatrienoate + oxidized [NADPH--hemoprotein reductase] + H2O + H(+) [RHEA:49880] PMID:7574697
  (5Z,8Z,11Z,14Z)-eicosatetraenoate + reduced [NADPH--hemoprotein reductase] + O2 => (11S,12R)-epoxy-(5Z,8Z,14Z)-eicosatrienoate + oxidized [NADPH--hemoprotein reductase] + H2O + H(+) [RHEA:49876] PMID:7574697
  (5Z,8Z,11Z,14Z)-eicosatetraenoate + reduced [NADPH--hemoprotein reductase] + O2 => (14R,15S)-epoxy-(5Z,8Z,11Z)-eicosatrienoate + oxidized [NADPH--hemoprotein reductase] + H2O + H(+) [RHEA:49860] PMID:19965576, PMID:7574697
  (5Z,8Z,11Z,14Z)-eicosatetraenoate + reduced [NADPH--hemoprotein reductase] + O2 => (14S,15R)-epoxy-(5Z,8Z,11Z)-eicosatrienoate + oxidized [NADPH--hemoprotein reductase] + H2O + H(+) [RHEA:49856] PMID:19965576, PMID:7574697
  (5Z,8Z,11Z,14Z,17Z)-eicosapentaenoate + reduced [NADPH--hemoprotein reductase] + O2 => 8,9-epoxy-(5Z,11Z,14Z,17Z)-eicosatetraenoate + oxidized [NADPH--hemoprotein reductase] + H2O + H(+) [RHEA:52168] PMID:15766564
  (5Z,8Z,11Z,14Z,17Z)-eicosapentaenoate + reduced [NADPH--hemoprotein reductase] + O2 => 11,12-epoxy-(5Z,8Z,14Z,17Z)-eicosatetraenoate + oxidized [NADPH--hemoprotein reductase] + H2O + H(+) [RHEA:52172] PMID:15766564
  (5Z,8Z,11Z,14Z,17Z)-eicosapentaenoate + reduced [NADPH--hemoprotein reductase] + O2 => 14,15-epoxy-(5Z,8Z,11Z,17Z)-eicosatetraenoate + oxidized [NADPH--hemoprotein reductase] + H2O + H(+) [RHEA:52176] PMID:15766564
  (5Z,8Z,11Z,14Z,17Z)-eicosapentaenoate + reduced [NADPH--hemoprotein reductase] + O2 => (17R,18S)-epoxy-(5Z,8Z,11Z,14Z)-eicosatetraenoate + oxidized [NADPH--hemoprotein reductase] + H2O + H(+) [RHEA:39779] PMID:15766564, PMID:19965576
  cholesterol + reduced [NADPH--hemoprotein reductase] + O2 => 25-hydroxycholesterol + oxidized [NADPH--hemoprotein reductase] + H2O + H(+) [RHEA:50256] PMID:21576599
  17beta-estradiol + reduced [NADPH--hemoprotein reductase] + O2 => 2-hydroxy-17beta-estradiol + oxidized [NADPH--hemoprotein reductase] + H2O + H(+) [RHEA:47212] PMID:12865317
  estrone + reduced [NADPH--hemoprotein reductase] + O2 => 2-hydroxyestrone + oxidized [NADPH--hemoprotein reductase] + H2O + H(+) [RHEA:47208] PMID:12865317
  (5Z,8Z,11Z,14Z)-eicosatetraenoate + reduced [NADPH--hemoprotein reductase] + O2 => (11R)-hydroxy-(5Z,8Z,12E,14Z)-eicosatetraenoate + oxidized [NADPH--hemoprotein reductase] + H2O + H(+) [RHEA:52492] PMID:9866708
  (5Z,8Z,11Z,14Z)-eicosatetraenoate + reduced [NADPH--hemoprotein reductase] + O2 => (12R)-hydroxy-(5Z,8Z,10E,14Z)-eicosatetraenoate + oxidized [NADPH--hemoprotein reductase] + H2O + H(+) [RHEA:52300] PMID:9435160, PMID:9866708
  (5Z,8Z,11Z,14Z)-eicosatetraenoate + reduced [NADPH--hemoprotein reductase] + O2 => (15R)-hydroxy-(5Z,8Z,11Z,13E)-eicosatetraenoate + oxidized [NADPH--hemoprotein reductase] + H2O + H(+) [RHEA:52496] PMID:9866708
  (5Z,8Z,11Z,14Z)-eicosatetraenoate + reduced [NADPH--hemoprotein reductase] + O2 => 10-hydroxy-(5Z,8Z,11Z,14Z)-eicosatetraenoate + oxidized [NADPH--hemoprotein reductase] + H2O + H(+) [RHEA:52296] PMID:9866708
  (9Z,12Z)-octadecadienoate + reduced [NADPH--hemoprotein reductase] + O2 => (13R)-hydroxy-(9Z,11E)-octadecadienoate + oxidized [NADPH--hemoprotein reductase] + H2O + H(+) [RHEA:52500] PMID:9866708
  (9Z,12Z)-octadecadienoate + reduced [NADPH--hemoprotein reductase] + O2 => (9R)-hydroxy-(10E,12Z)-octadecadienoate + oxidized [NADPH--hemoprotein reductase] + H2O + H(+) [RHEA:52504] PMID:9866708
  (5Z,8Z,11Z,14Z)-eicosatetraenoate + reduced [NADPH--hemoprotein reductase] + O2 => 19-hydroxy-(5Z,8Z,11Z,14Z)-eicosatetraenoate + oxidized [NADPH--hemoprotein reductase] + H2O + H(+) [RHEA:39759] PMID:9435160, PMID:9866708
  (5Z,8Z,11Z,14Z)-eicosatetraenoate + reduced [NADPH--hemoprotein reductase] + O2 => 13(S)-hydroxy-(5Z,8Z,11Z,14Z)-eicosatetraenoate + oxidized [NADPH--hemoprotein reductase] + H2O + H(+) [RHEA:52508] PMID:9866708
  (5Z,8Z,11Z,14Z)-eicosatetraenoate + reduced [NADPH--hemoprotein reductase] + O2 => 14,15-epoxy-(5Z,8Z,11Z)-eicosatrienoate + oxidized [NADPH--hemoprotein reductase] + H2O + H(+) [RHEA:51472] PMID:9866708
  (5Z,8Z,11Z,14Z)-eicosatetraenoate + reduced [NADPH--hemoprotein reductase] + O2 => 11,12-epoxy-(5Z,8Z,14Z)-eicosatrienoate + oxidized [NADPH--hemoprotein reductase] + H2O + H(+) [RHEA:51480] PMID:9866708
  (5Z,8Z,11Z,14Z)-eicosatetraenoate + reduced [NADPH--hemoprotein reductase] + O2 => 13-hydroxy-(5Z,8Z,11Z,14Z)-eicosatetraenoate + oxidized [NADPH--hemoprotein reductase] + H2O + H(+) [RHEA:52292] PMID:9435160
  (4R)-limonene + reduced [NADPH--hemoprotein reductase] + O2 = (1R,5S)-carveol + oxidized [NADPH--hemoprotein reductase] + H2O + H(+) [RHEA:18957] PMID:11950794
  (4S)-limonene + reduced [NADPH--hemoprotein reductase] + O2 = (1S,5R)-carveol + oxidized [NADPH--hemoprotein reductase] + H2O + H(+) [RHEA:17945] PMID:11950794
  (4S)-limonene + reduced [NADPH--hemoprotein reductase] + O2 = (4S)-perillyl alcohol + oxidized [NADPH--hemoprotein reductase] + H2O + H(+) [RHEA:23432] PMID:11950794
  Cofactors: heme
  Location: Endoplasmic reticulum membrane; Peripheral membrane protein. Microsome membrane; Peripheral membrane protein
  Function: A cytochrome P450 monooxygenase involved in the metabolism of various endogenous substrates, including fatty acids and steroids (PubMed:12865317, PubMed:15766564, PubMed:19965576, PubMed:21576599, PubMed:7574697, PubMed:9435160, PubMed:9866708). Mechanistically, uses molecular oxygen inserting one oxygen atom into a substrate, and reducing the second into a water molecule, with two electrons provided by NADPH via cytochrome P450 reductase (NADPH--hemoprotein reductase) (PubMed:12865317, PubMed:15766564, PubMed:19965576, PubMed:21576599, PubMed:7574697, PubMed:9435160, PubMed:9866708). Catalyzes the epoxidation of double bonds of polyunsaturated fatty acids (PUFA) (PubMed:15766564, PubMed:19965576, PubMed:7574697, PubMed:9866708). Catalyzes the hydroxylation of carbon-hydrogen bonds. Metabolizes cholesterol toward 25-hydroxycholesterol, a physiological regulator of cellular cholesterol homeostasis (PubMed:21576599). Exhibits low catalytic activity for the formation of catechol estrogens from 17beta-estradiol (E2) and estrone (E1), namely 2-hydroxy E1 and E2 (PubMed:12865317). Catalyzes bisallylic hydroxylation and hydroxylation with double-bond migration of polyunsaturated fatty acids (PUFA) (PubMed:9435160, PubMed:9866708). Also metabolizes plant monoterpenes such as limonene. Oxygenates (R)- and (S)-limonene to produce carveol and perillyl alcohol (PubMed:11950794). Contributes to the wide pharmacokinetics variability of the metabolism of drugs such as S-warfarin, diclofenac, phenytoin, tolbutamide and losartan (PubMed:25994031).
  Evidence for the pathway: experimental (PMID:21576599)
Member: Cytochrome P450 2D6, gene CYP2D6, UniProt P10635, EC 1.14.14.-
  (5Z,8Z,11Z,14Z)-eicosatetraenoate + reduced [NADPH--hemoprotein reductase] + O2 => (8R,9S)-epoxy-(5Z,11Z,14Z)-eicosatrienoate + oxidized [NADPH--hemoprotein reductase] + H2O + H(+) [RHEA:49884] PMID:20972997
  (5Z,8Z,11Z,14Z)-eicosatetraenoate + reduced [NADPH--hemoprotein reductase] + O2 => (11R,12S)-epoxy-(5Z,8Z,14Z)-eicosatrienoate + oxidized [NADPH--hemoprotein reductase] + H2O + H(+) [RHEA:49880] PMID:20972997
  (5Z,8Z,11Z,14Z)-eicosatetraenoate + reduced [NADPH--hemoprotein reductase] + O2 => (14S,15R)-epoxy-(5Z,8Z,11Z)-eicosatrienoate + oxidized [NADPH--hemoprotein reductase] + H2O + H(+) [RHEA:49856] PMID:19965576, PMID:20972997
  N-(5Z,8Z,11Z,14Z-eicosatetraenoyl)-ethanolamine + reduced [NADPH--hemoprotein reductase] + O2 => N-(8,9-epoxy-5Z,11Z,14Z-eicosatrienoyl)-ethanolamine + oxidized [NADPH--hemoprotein reductase] + H2O + H(+) [RHEA:53140] PMID:18698000, PMID:21289075
  N-(5Z,8Z,11Z,14Z-eicosatetraenoyl)-ethanolamine + reduced [NADPH--hemoprotein reductase] + O2 => N-(11,12-epoxy-5Z,8Z,14Z-eicosatrienoyl)-ethanolamine + oxidized [NADPH--hemoprotein reductase] + H2O + H(+) [RHEA:53144] PMID:18698000, PMID:21289075
  N-(5Z,8Z,11Z,14Z-eicosatetraenoyl)-ethanolamine + reduced [NADPH--hemoprotein reductase] + O2 => N-(14,15-epoxy-5Z,8Z,11Z-eicosatrienoyl)-ethanolamine + oxidized [NADPH--hemoprotein reductase] + H2O + H(+) [RHEA:53148] PMID:18698000, PMID:21289075
  N-(5Z,8Z,11Z,14Z-eicosatetraenoyl)-ethanolamine + reduced [NADPH--hemoprotein reductase] + O2 => N-(20-hydroxy-5Z,8Z,11Z,14Z-eicosatetraenoyl)-ethanolamine + oxidized [NADPH--hemoprotein reductase] + H2O + H(+) [RHEA:53152] PMID:18698000, PMID:21289075
  (5Z,8Z,11Z,14Z,17Z)-eicosapentaenoate + reduced [NADPH--hemoprotein reductase] + O2 => (17S,18R)-epoxy-(5Z,8Z,11Z,14Z)-eicosatetraenoate + oxidized [NADPH--hemoprotein reductase] + H2O + H(+) [RHEA:39783] PMID:19965576
  (4Z,7Z,10Z,13Z,16Z,19Z)-docosahexaenoate + reduced [NADPH--hemoprotein reductase] + O2 => (19R,20S)-epoxy-(4Z,7Z,10Z,13Z,16Z)-docosapentaenoate + oxidized [NADPH--hemoprotein reductase] + H2O + H(+) [RHEA:52120] PMID:19965576
  (4Z,7Z,10Z,13Z,16Z,19Z)-docosahexaenoate + reduced [NADPH--hemoprotein reductase] + O2 => (19S,20R)-epoxy-(4Z,7Z,10Z,13Z,16Z)-docosapentaenoate + oxidized [NADPH--hemoprotein reductase] + H2O + H(+) [RHEA:52124] PMID:19965576
  cholesterol + reduced [NADPH--hemoprotein reductase] + O2 => 25-hydroxycholesterol + oxidized [NADPH--hemoprotein reductase] + H2O + H(+) [RHEA:50256] PMID:21576599
  all-trans-retinol + reduced [NADPH--hemoprotein reductase] + O2 => all-trans-retinal + oxidized [NADPH--hemoprotein reductase] + 2 H2O + H(+) [RHEA:42092] PMID:10681376
  Cofactors: heme
  Location: Endoplasmic reticulum membrane; Peripheral membrane protein. Microsome membrane; Peripheral membrane protein
  Function: A cytochrome P450 monooxygenase involved in the metabolism of fatty acids, steroids and retinoids (PubMed:18698000, PubMed:19965576, PubMed:20972997, PubMed:21289075, PubMed:21576599). Mechanistically, uses molecular oxygen inserting one oxygen atom into a substrate, and reducing the second into a water molecule, with two electrons provided by NADPH via cytochrome P450 reductase (NADPH--hemoprotein reductase) (PubMed:18698000, PubMed:19965576, PubMed:20972997, PubMed:21289075, PubMed:21576599). Catalyzes the epoxidation of double bonds of polyunsaturated fatty acids (PUFA) (PubMed:19965576, PubMed:20972997). Metabolizes endocannabinoid arachidonoylethanolamide (anandamide) to 20-hydroxyeicosatetraenoic acid ethanolamide (20-HETE-EA) and 8,9-, 11,12-, and 14,15-epoxyeicosatrienoic acid ethanolamides (EpETrE-EAs), potentially modulating endocannabinoid system signaling (PubMed:18698000, PubMed:21289075). Catalyzes the hydroxylation of carbon-hydrogen bonds. Metabolizes cholesterol toward 25-hydroxycholesterol, a physiological regulator of cellular cholesterol homeostasis (PubMed:21576599). Catalyzes the oxidative transformations of all-trans retinol to all-trans retinal, a precursor for the active form all-trans-retinoic acid (PubMed:10681376). Also involved in the oxidative metabolism of drugs such as antiarrhythmics, adrenoceptor antagonists, and tricyclic antidepressants.
  Evidence for the pathway: experimental (PMID:21576599)
Member: Cytochrome P450 3A4, gene CYP3A4, UniProt P08684, EC 1.14.14.1, 1.14.14.56, 1.14.14.73, 1.14.14.55
  an organic molecule + reduced [NADPH--hemoprotein reductase] + O2 => an alcohol + oxidized [NADPH--hemoprotein reductase] + H2O + H(+) [RHEA:17149] PMID:11555828, PMID:12865317, PMID:2732228, PMID:9435160
  17beta-estradiol + reduced [NADPH--hemoprotein reductase] + O2 => 2-hydroxy-17beta-estradiol + oxidized [NADPH--hemoprotein reductase] + H2O + H(+) [RHEA:47212] PMID:11555828, PMID:12865317
  17beta-estradiol + reduced [NADPH--hemoprotein reductase] + O2 => 4-hydroxy-17beta-estradiol + oxidized [NADPH--hemoprotein reductase] + H2O + H(+) [RHEA:47280] PMID:12865317
  17beta-estradiol + reduced [NADPH--hemoprotein reductase] + O2 => 16alpha,17beta-estriol + oxidized [NADPH--hemoprotein reductase] + H2O + H(+) [RHEA:47332] PMID:12865317, PMID:14559847
  17beta-estradiol + reduced [NADPH--hemoprotein reductase] + O2 => 16beta,17beta-estriol + oxidized [NADPH--hemoprotein reductase] + H2O + H(+) [RHEA:47336] PMID:12865317
  estrone + reduced [NADPH--hemoprotein reductase] + O2 => 2-hydroxyestrone + oxidized [NADPH--hemoprotein reductase] + H2O + H(+) [RHEA:47208] PMID:12865317
  estrone + reduced [NADPH--hemoprotein reductase] + O2 => 4-hydroxyestrone + oxidized [NADPH--hemoprotein reductase] + H2O + H(+) [RHEA:47292] PMID:12865317
  estrone + reduced [NADPH--hemoprotein reductase] + O2 => 16alpha-hydroxyestrone + oxidized [NADPH--hemoprotein reductase] + H2O + H(+) [RHEA:47204] PMID:12865317, PMID:14559847
  testosterone + reduced [NADPH--hemoprotein reductase] + O2 => 1beta-hydroxytestosterone + oxidized [NADPH--hemoprotein reductase] + H2O + H(+) [RHEA:53260] PMID:15373842
  testosterone + reduced [NADPH--hemoprotein reductase] + O2 => 2beta-hydroxytestosterone + oxidized [NADPH--hemoprotein reductase] + H2O + H(+) [RHEA:53264] PMID:15373842
  testosterone + reduced [NADPH--hemoprotein reductase] + O2 => 6beta,17beta-dihydroxyandrost-4-en-3-one + oxidized [NADPH--hemoprotein reductase] + H2O + H(+) [RHEA:46296] PMID:15764715, PMID:20702771, PMID:2732228
  testosterone + reduced [NADPH--hemoprotein reductase] + O2 => 11beta,17beta-dihydroxyandrost-4-ene-3-one + oxidized [NADPH--hemoprotein reductase] + H2O + H(+) [RHEA:53444] PMID:15764715
  17beta-hydroxy-5alpha-androstan-3-one + reduced [NADPH--hemoprotein reductase] + O2 => 17beta,18-dihydroxy-3-oxo-5alpha-androstanone + oxidized [NADPH--hemoprotein reductase] + H2O + H(+) [RHEA:53212] PMID:22773874
  17beta-hydroxy-5alpha-androstan-3-one + reduced [NADPH--hemoprotein reductase] + O2 => 17beta,19-dihydroxy-3-oxo-5alpha-androstanone + oxidized [NADPH--hemoprotein reductase] + H2O + H(+) [RHEA:53200] PMID:22773874
  androst-4-ene-3,17-dione + reduced [NADPH--hemoprotein reductase] + O2 => 6beta-hydroxyandrost-4-ene-3,17-dione + oxidized [NADPH--hemoprotein reductase] + H2O + H(+) [RHEA:47256] PMID:2732228
  progesterone + reduced [NADPH--hemoprotein reductase] + O2 => 6beta-hydroxyprogesterone + oxidized [NADPH--hemoprotein reductase] + H2O + H(+) [RHEA:47252] PMID:2732228
  progesterone + reduced [NADPH--hemoprotein reductase] + O2 => 16alpha-hydroxyprogesterone + oxidized [NADPH--hemoprotein reductase] + H2O + H(+) [RHEA:47260] PMID:2732228
  cortisone + reduced [NADPH--hemoprotein reductase] + O2 => 6beta-hydroxycortisone + oxidized [NADPH--hemoprotein reductase] + H2O + H(+) [RHEA:55832] PMID:21490593
  cortisol + reduced [NADPH--hemoprotein reductase] + O2 => 6beta-hydroxycortisol + oxidized [NADPH--hemoprotein reductase] + H2O + H(+) [RHEA:55828] PMID:21490593
  cholesterol + reduced [NADPH--hemoprotein reductase] + O2 => 25-hydroxycholesterol + oxidized [NADPH--hemoprotein reductase] + H2O + H(+) [RHEA:50256] PMID:21576599
  cholesterol + reduced [NADPH--hemoprotein reductase] + O2 => 4beta-hydroxycholesterol + oxidized [NADPH--hemoprotein reductase] + H2O + H(+) [RHEA:46128] PMID:21576599
  cholesterol + reduced [NADPH--hemoprotein reductase] + O2 => (22R)-hydroxycholesterol + oxidized [NADPH--hemoprotein reductase] + H2O + H(+) [RHEA:46140] PMID:21576599
  cholesterol + reduced [NADPH--hemoprotein reductase] + O2 => (24R)-hydroxycholesterol + oxidized [NADPH--hemoprotein reductase] + H2O + H(+) [RHEA:46144] PMID:21576599
  cholesterol + reduced [NADPH--hemoprotein reductase] + O2 => 26-hydroxycholesterol + oxidized [NADPH--hemoprotein reductase] + H2O + H(+) [RHEA:50264] PMID:21576599
  (9Z,12Z)-octadecadienoate + reduced [NADPH--hemoprotein reductase] + O2 => 11-hydroxy-(9Z,12Z)-octadecadienoate + oxidized [NADPH--hemoprotein reductase] + H2O + H(+) [RHEA:52284] PMID:9435160
  (5Z,8Z,11Z,14Z)-eicosatetraenoate + reduced [NADPH--hemoprotein reductase] + O2 => 7-hydroxy-(5Z,8Z,11Z,14Z)-eicosatetraenoate + oxidized [NADPH--hemoprotein reductase] + H2O + H(+) [RHEA:52288] PMID:9435160
  (5Z,8Z,11Z,14Z)-eicosatetraenoate + reduced [NADPH--hemoprotein reductase] + O2 => 10-hydroxy-(5Z,8Z,11Z,14Z)-eicosatetraenoate + oxidized [NADPH--hemoprotein reductase] + H2O + H(+) [RHEA:52296] PMID:9435160
  (5Z,8Z,11Z,14Z)-eicosatetraenoate + reduced [NADPH--hemoprotein reductase] + O2 => 13-hydroxy-(5Z,8Z,11Z,14Z)-eicosatetraenoate + oxidized [NADPH--hemoprotein reductase] + H2O + H(+) [RHEA:52292] PMID:9435160
  (5Z,8Z,11Z,14Z)-eicosatetraenoate + reduced [NADPH--hemoprotein reductase] + O2 => (14R,15S)-epoxy-(5Z,8Z,11Z)-eicosatrienoate + oxidized [NADPH--hemoprotein reductase] + H2O + H(+) [RHEA:49860] PMID:19965576
  (5Z,8Z,11Z,14Z)-eicosatetraenoate + reduced [NADPH--hemoprotein reductase] + O2 => (14S,15R)-epoxy-(5Z,8Z,11Z)-eicosatrienoate + oxidized [NADPH--hemoprotein reductase] + H2O + H(+) [RHEA:49856] PMID:19965576
  (5Z,8Z,11Z,14Z,17Z)-eicosapentaenoate + reduced [NADPH--hemoprotein reductase] + O2 => (17R,18S)-epoxy-(5Z,8Z,11Z,14Z)-eicosatetraenoate + oxidized [NADPH--hemoprotein reductase] + H2O + H(+) [RHEA:39779] PMID:19965576
  (4Z,7Z,10Z,13Z,16Z,19Z)-docosahexaenoate + reduced [NADPH--hemoprotein reductase] + O2 => (19R,20S)-epoxy-(4Z,7Z,10Z,13Z,16Z)-docosapentaenoate + oxidized [NADPH--hemoprotein reductase] + H2O + H(+) [RHEA:52120] PMID:19965576
  (4Z,7Z,10Z,13Z,16Z,19Z)-docosahexaenoate + reduced [NADPH--hemoprotein reductase] + O2 => (19S,20R)-epoxy-(4Z,7Z,10Z,13Z,16Z)-docosapentaenoate + oxidized [NADPH--hemoprotein reductase] + H2O + H(+) [RHEA:52124] PMID:19965576
  N-(5Z,8Z,11Z,14Z-eicosatetraenoyl)-ethanolamine + reduced [NADPH--hemoprotein reductase] + O2 => N-(8,9-epoxy-5Z,11Z,14Z-eicosatrienoyl)-ethanolamine + oxidized [NADPH--hemoprotein reductase] + H2O + H(+) [RHEA:53140] PMID:20702771
  N-(5Z,8Z,11Z,14Z-eicosatetraenoyl)-ethanolamine + reduced [NADPH--hemoprotein reductase] + O2 => N-(11,12-epoxy-5Z,8Z,14Z-eicosatrienoyl)-ethanolamine + oxidized [NADPH--hemoprotein reductase] + H2O + H(+) [RHEA:53144] PMID:20702771
  N-(5Z,8Z,11Z,14Z-eicosatetraenoyl)-ethanolamine + reduced [NADPH--hemoprotein reductase] + O2 => N-(14,15-epoxy-5Z,8Z,11Z-eicosatrienoyl)-ethanolamine + oxidized [NADPH--hemoprotein reductase] + H2O + H(+) [RHEA:53148] PMID:20702771
  all-trans-retinol + reduced [NADPH--hemoprotein reductase] + O2 => all-trans-retinal + oxidized [NADPH--hemoprotein reductase] + 2 H2O + H(+) [RHEA:42092] PMID:10681376
  all-trans-retinoate + reduced [NADPH--hemoprotein reductase] + O2 => all-trans-4-hydroxyretinoate + oxidized [NADPH--hemoprotein reductase] + H2O + H(+) [RHEA:51984] PMID:11093772
  quinine + reduced [NADPH--hemoprotein reductase] + O2 = 3-hydroxyquinine + oxidized [NADPH--hemoprotein reductase] + H2O + H(+) [RHEA:20149] PMID:8968357
  fenbendazole + reduced [NADPH--hemoprotein reductase] + O2 = fenbendazole S-oxide + oxidized [NADPH--hemoprotein reductase] + H2O + H(+) [RHEA:55928] PMID:10759686
  albendazole + reduced [NADPH--hemoprotein reductase] + O2 = albendazole S-oxide + oxidized [NADPH--hemoprotein reductase] + H2O + H(+) [RHEA:55924] PMID:10759686
  1,8-cineole + reduced [NADPH--hemoprotein reductase] + O2 = 2-exo-hydroxy-1,8-cineole + oxidized [NADPH--hemoprotein reductase] + H2O + H(+) [RHEA:32895] PMID:11159812
  1,4-cineole + reduced [NADPH--hemoprotein reductase] + O2 = 2-exo-hydroxy-1,4-cineole + oxidized [NADPH--hemoprotein reductase] + H2O + H(+) [RHEA:49160] PMID:11695850
  Cofactors: heme
  Regulation: Activated by cytochrome b5.
  Location: Endoplasmic reticulum membrane; Single-pass membrane protein. Microsome membrane; Single-pass membrane protein
  Evidence for the pathway: experimental (PMID:21576599)
Member: Lysosomal acid glucosylceramidase, gene GBA1, UniProt P04062, EC 3.2.1.45, 2.4.1.-, 3.2.1.-, 3.2.1.46
  a beta-D-glucosyl-(1<->1')-N-acylsphing-4-enine + H2O => an N-acylsphing-4-enine + D-glucose [RHEA:13269] PMID:15916907, PMID:16293621, PMID:24211208, PMID:32144204, PMID:9201993
  a beta-D-galactosyl-(1<->1')-N-acylsphing-4-enine + H2O => D-galactose + an N-acylsphing-4-enine [RHEA:14297] PMID:32144204
  cholesteryl 3-beta-D-glucoside + H2O => cholesterol + D-glucose [RHEA:11956] PMID:24211208, PMID:33361282, PMID:39395789
  a beta-D-glucosyl-(1<->1')-N-acylsphing-4-enine + cholesterol <=> cholesteryl 3-beta-D-glucoside + an N-acylsphing-4-enine [RHEA:58264] PMID:24211208, PMID:26724485, PMID:32144204
  beta-D-glucosyl-N-(9Z-octadecenoyl)-sphing-4E-enine + cholesterol <=> N-(9Z-octadecenoyl)-sphing-4-enine + cholesteryl 3-beta-D-glucoside [RHEA:58324] PMID:24211208, PMID:32144204
  beta-D-glucosyl-(1<->1')-N-hexadecanoylsphing-4-enine + cholesterol <=> cholesteryl 3-beta-D-glucoside + N-hexadecanoylsphing-4-enine [RHEA:58316] PMID:24211208
  beta-D-glucosyl-N-octanoylsphing-4E-enine + cholesterol <=> N-octanoylsphing-4-enine + cholesteryl 3-beta-D-glucoside [RHEA:70303] PMID:24211208
  beta-D-glucosyl-N-dodecanoylsphing-4-enine + cholesterol <=> N-dodecanoylsphing-4-enine + cholesteryl 3-beta-D-glucoside [RHEA:70307] PMID:24211208
  beta-D-glucosyl-(1<->1)-N-octadecanoylsphing-4-enine + cholesterol <=> cholesteryl 3-beta-D-glucoside + N-octadecanoylsphing-4-enine [RHEA:70311] PMID:24211208
  beta-D-glucosyl-(1<->1')-N-(15Z-tetracosenoyl)-sphing-4-enine + cholesterol <=> N-(15Z-tetracosenoyl)-sphing-4-enine + cholesteryl 3-beta-D-glucoside [RHEA:70315] PMID:24211208
  a beta-D-galactosyl-(1<->1')-N-acylsphing-4-enine + cholesterol <=> cholesteryl 3-beta-D-galactoside + an N-acylsphing-4-enine [RHEA:70235] PMID:32144204
  1-(beta-D-galactosyl)-N-dodecanoylsphing-4-enine + cholesterol <=> cholesteryl 3-beta-D-galactoside + N-dodecanoylsphing-4-enine [RHEA:70255] PMID:32144204
  a beta-D-xylosyl-(1<->1')-N-acylsphing-4-enine + cholesterol => cholesteryl 3-beta-D-xyloside + an N-acylsphing-4-enine [RHEA:70239] PMID:33361282
  beta-D-xylosyl-(1<->1')-N-(9Z-octadecenoyl)-sphing-4-enine + cholesterol => cholesteryl 3-beta-D-xyloside + N-(9Z-octadecenoyl)-sphing-4-enine [RHEA:70251] PMID:33361282
  stigmasteryl 3-beta-D-glucoside + H2O => stigmasterol + D-glucose [RHEA:62028] PMID:39395789
  Regulation: Synergistically activated by saposin-A and saposin-C, two saposin peptides produced by proteolytic processing of prosaposin/PSAP (PubMed:9201993). Saposin-C activates GBA1 through its recruitment to membranes (PubMed:10781797, PubMed:9201993). The membrane structure and composition in anionic phospholipids are also important for the activation (PubMed:10781797, PubMed:9201993). Activated by PKC in the salvage pathway of ceramide formation (PubMed:19279011). Inhibited by conduritol B epoxide/CBE (PubMed:24211208, PubMed:26724485).
  Location: Lysosome membrane; Peripheral membrane protein; Lumenal side
  Evidence for the pathway: experimental (PMID:24211208, PMID:26724485)
Member: Non-lysosomal glucosylceramidase, gene GBA2, UniProt Q9HCG7, EC 3.2.1.45, 2.4.1.-, 3.2.1.-, 3.2.1.46
  a beta-D-glucosyl-(1<->1')-N-acylsphing-4-enine + H2O => an N-acylsphing-4-enine + D-glucose [RHEA:13269] PMID:17080196
  a beta-D-galactosyl-(1<->1')-N-acylsphing-4-enine + H2O => D-galactose + an N-acylsphing-4-enine [RHEA:14297] PMID:32144204
  beta-D-glucosyl-(1->3)-O-lithocholate + H2O => lithocholate + D-glucose [RHEA:58344] PMID:11489889, PMID:17080196, PMID:9111029
  beta-D-glucosyl-(1->3)-O-chenodeoxycholate + H2O => chenodeoxycholate + D-glucose [RHEA:58340] PMID:9111029
  a di-trans,poly-cis-dolichyl beta-D-glucosyl phosphate + chenodeoxycholate => beta-D-glucosyl-(1->3)-O-chenodeoxycholate + a di-trans,poly-cis-dolichyl phosphate + H(+) [RHEA:59104] PMID:9111029
  octyl beta-D-glucose + chenodeoxycholate => beta-D-glucosyl-(1->3)-O-chenodeoxycholate + octan-1-ol [RHEA:59108] PMID:9111029
  cholesteryl 3-beta-D-glucoside + H2O => cholesterol + D-glucose [RHEA:11956] PMID:32144204
  a beta-D-glucosyl-(1<->1')-N-acylsphing-4-enine + cholesterol <=> cholesteryl 3-beta-D-glucoside + an N-acylsphing-4-enine [RHEA:58264] PMID:32144204
  beta-D-glucosyl-N-(9Z-octadecenoyl)-sphing-4E-enine + cholesterol <=> N-(9Z-octadecenoyl)-sphing-4-enine + cholesteryl 3-beta-D-glucoside [RHEA:58324] PMID:32144204
  a beta-D-galactosyl-(1<->1')-N-acylsphing-4-enine + cholesterol <=> cholesteryl 3-beta-D-galactoside + an N-acylsphing-4-enine [RHEA:70235] PMID:32144204
  1-(beta-D-galactosyl)-N-dodecanoylsphing-4-enine + cholesterol <=> cholesteryl 3-beta-D-galactoside + N-dodecanoylsphing-4-enine [RHEA:70255] PMID:32144204
  Regulation: Inhibited by AMP-DMN/N -((5-adamantane-1-yl-methoxy)pentyl)-deoxynojirimycin (PubMed:11489889, PubMed:30308956). Activated by Mn(2+), Co(2+) and Mg(2+) and inhibited by Zn(2+) (PubMed:11489889). Enzymatic activity is dependent on membrane association and requires the presence of lipids (PubMed:11489889). The membrane-associated enzyme is not inhibited by condutiriol B epoxide and bromocondutiriol B epoxide (PubMed:11489889).
  Location: Endoplasmic reticulum membrane; Peripheral membrane protein; Cytoplasmic side. Golgi apparatus membrane; Peripheral membrane protein; Cytoplasmic side
  Evidence for the pathway: curator inference (PMID:32144204)
Member: Steroidogenic acute regulatory protein, mitochondrial, gene STAR, UniProt P49675
  cholesterol(in) = cholesterol(out) [RHEA:39747] PMID:12530629, PMID:7761400, PMID:7892608
  Location: Mitochondrion outer membrane. Mitochondrion matrix
  Function: Plays a key role in steroid hormone synthesis by enhancing the metabolism of cholesterol into pregnenolone. Mediates the transfer of cholesterol from the outer mitochondrial membrane to the inner mitochondrial membrane where it is cleaved to pregnenolone.
  Evidence for the pathway: experimental (PMID:12530629, PMID:7761400)

Pathway: cholesterol metabolism (steroid metabolism) in Homo sapiens (Human).
